Phosphatidylcholine biosynthesis in Lodderomyces elongisporus (strain ATCC 11503 / CBS 2605 / JCM 1781 / NBRC 1676 / NRRL YB-4239) (Yeast) (Saccharomyces elongisporus)

Class: Phospholipid metabolism

Member: Phosphatidylethanolamine N-methyltransferase, gene CHO2, UniProt A5DS78, EC 2.1.1.17
  a 1,2-diacyl-sn-glycero-3-phosphoethanolamine + S-adenosyl-L-methionine = a 1,2-diacyl-sn-glycero-3-phospho-N-methylethanolamine + S-adenosyl-L-homocysteine + H(+) [RHEA:11164]
  Location: Endoplasmic reticulum membrane; Multi-pass membrane protein
  Function: Catalyzes the first step of the methylation pathway of phosphatidylcholine biosynthesis, the SAM-dependent methylation of phosphatidylethanolamine (PE) to phosphatidylmonomethylethanolamine (PMME).
  Evidence for the pathway: by sequence model
